# TRADD
Organism: Homo sapiens
Protein name: Tumor necrosis factor receptor type 1-associated DEATH domain protein

Ligands in cell-cell communication lists:
- TNF (Tumor necrosis factor): listed by CellTalkDB, LIANA consensus, LRdb, OmniPath ligrecextra; inhibition; PMID 32196115, 12887920, 22099304, 30561431, 23955153, 15485837, 17145710, 19287455, 21822306
- FADD (FAS-associated death domain protein): listed by CellTalkDB, LIANA consensus; PMID 8565075